Pathway: D-ribose degradation
Organism: Lactococcus lactis subsp. cremoris (strain MG1363)

Class: Carbohydrate metabolism

Sub-pathway: D-ribose 5-phosphate from beta-D-ribopyranose
Step 1 of 2: D-ribose pyranase, gene rbsD (llmg_0786), UniProt A2RJD5, EC 5.4.99.62
  beta-D-ribopyranose = beta-D-ribofuranose [RHEA:25432]
  Location: Cytoplasm
  Function: Catalyzes the interconversion of beta-pyran and beta-furan forms of D-ribose.
  Evidence for the pathway: by sequence model
